Drug: Dextroamphetamine saccharate
KEGG drug D11623

Properties
- Formula: (C6H10O8)x. C9H13N

Efficacy
- Stimulant (central)

Targets
- SLC18A2 (VMAT2)
- SLC6A2 (NAT1)
- SLC6A3 (DAT1)

Pathways of the targets
- Synaptic vesicle cycle (hsa04721)
- Dopaminergic synapse (hsa04728)
- Amphetamine addiction (hsa05031)

Classification
- Target-based classification of drugs > Transporters > Solute carrier family > SLC6 > SLC6A2 (NAT1)
- Target-based classification of drugs > Transporters > Solute carrier family > SLC6 > SLC6A3 (DAT1)
- Target-based classification of drugs > Transporters > Solute carrier family > SLC18 > SLC18A2 (VMAT2)

Comment
- Product (mixture): D11624<US>

Cross-references
- CAS: 300666-47-1
- PubChem: 405226490
